Pathway figure: Metabolic-immune crosstalk across the skin–gut–lung axis in AM
Paper: Skin-lung axis in the atopic march: The immune link from skin to lungs. Ming Zhu, et al. Chin Med J Pulm Crit Care Med. 2025 Dec;3(4). PMC12805404, F4
Possible Homo sapiens genes, matched automatically to the figure's text: TSLP, BAS, AHR, APC

Caption: Metabolic-immune crosstalk across the skin–gut–lung axis in AM. Microbial dysbiosis alters the profiles of microbial-derived metabolites. These dysregulated metabolite patterns modulate epithelial and immune regulatory pathways, reshaping systemic immune homeostasis and compromising barrier integrity in distant organs, thereby promoting the inter-organ propagation of type 2 inflammatory responses. AhR: Aryl hydrocarbon receptor; APC: Antigen-presenting cell; ATF6α: Activating transcription factor 6α; BAs: Bile acids; Breg: Regulatory B cell; E. coli: Escherichia coli; FAO: Fatty acid oxidation; FXR: Farnesoid X receptor; I3C: Indole-3-carbaldehyde; IAld: Indole-3-aldehyde; IgE: Immunoglobulin E; IL-17A: Interleukin-17A; ILC2: Type 2 innate lymphoid cell; IPA: Indole-3-propionic acid; LPS: Lipopolysaccharide; PGE2: Prostaglandin E2; SCFAs: Short-chain fatty acids; SEs: Staphylococcal enterotoxins; TGR: Takeda G-protein-coupled receptor; Th1: T helper 1 cell; Th2: T helper 2 cell; Th17: T helper 17 cell; Treg: Regulatory T cell; Trp: Tryptophan; TSLP: Thymic stromal lymphopoietin. Dashed lines indicate a weakened effect or reduced signal transmission. This figure was created with BioRender.com
